Compound: Tetradecanoyl-CoA
KEGG compound C02593
Also called: Myristoyl-CoA

Properties
- Formula: C35H62N7O17P3S
- Exact mass: 977.3136
- Mol weight: 977.89

Reactions
- Tetradecanoyl-CoA + NADP+ <=> trans-Tetradec-2-enoyl-CoA + NADPH + H+ (R03989, EC 1.3.1.38, 1.3.1.8)
- Tetradecanoyl-CoA + FAD <=> trans-Tetradec-2-enoyl-CoA + FADH2 (R03990, EC 1.3.3.6, 1.3.8.7)
- Tetradecanoyl-CoA + Acetyl-CoA <=> CoA + 3-Oxopalmitoyl-CoA (R03991, EC 2.3.1.155, 2.3.1.16)
- Tetradecanoyl-CoA + N-Terminal-glycyl-[protein] <=> CoA + N-Terminal-N-tetradecanoylglycyl-[protein] (R03992, EC 2.3.1.97)
- Tetradecanoyl-CoA + NADH + Oxygen + H+ <=> (E)-11-Tetradecenoyl-CoA + NAD+ + 2 H2O (R05321)
- Tetradecanoyl-CoA + NADH + Oxygen + H+ <=> (Z)-11-Tetradecenoyl-CoA + NAD+ + 2 H2O (R05322)
- Tetradecanoyl-CoA + NADPH + H+ + Oxygen <=> (E)-11-Tetradecenoyl-CoA + NADP+ + 2 H2O (R07216)
- Tetradecanoyl-CoA + NADPH + H+ + Oxygen <=> (Z)-11-Tetradecenoyl-CoA + NADP+ + 2 H2O (R07217)

Pathways
- Fatty acid elongation (map00062)
- Fatty acid degradation (map00071)
- Metabolic pathways (map01100)
- Fatty acid metabolism (map01212)

Modules
- Fatty acid elongation in mitochondria (M00085)
- beta-Oxidation (M00087)

Classification
- Lipids > FA  Fatty acyls > FA07 Fatty esters > FA0705 Fatty acyl CoAs

Cross-references
- PubChem: 5585
- ChEBI: 15532
- LIPIDMAPS: LMFA07050352
- PDB-CCD: MYA[PDBj] WYV[PDBj]
- J-GLOBAL: J589.553G
